Category: Myeloid leukemia
Organism: Homo sapiens
Source: UniProt tissue, tissue

Members (2):
1. HNRNPDL, STMN1